Organism: Mus musculus

Ligands in cell-cell communication lists:
1. Nppa (Natriuretic peptides A): listed by Baccin 2020, Cain 2020, CellChatDB v2, CellTalkDB, ConnectomeDB2025, Ding 2016, LIANA mouse consensus, NicheNet v1, OmniPath ligrecextra, Skelly 2018, Yuzwa 2016; [this receptor] signalling; secreted signaling; KEGG: mmu04080; inferred from the human pair; stimulation; secreted ligand; curators' verdict: not expressed; PMID 29934640, 29859763, 12547834, 8700153, 15911069, 12488235, 16713569, 1660465
2. Nppb (Natriuretic peptides B): listed by Baccin 2020, Cain 2020, CellChatDB v2, CellTalkDB, ConnectomeDB2025, NicheNet v1, OmniPath ligrecextra, Skelly 2018, Yuzwa 2016; [this receptor] signalling; secreted signaling; KEGG: mmu04080; inferred from the human pair; stimulation; secreted ligand; curators' verdict: not expressed; PMID 29934640, 29859763, 1309330, 39261724, 8700153, 7901875, 15709752, 29934641, 1660465
3. Nppc (C-type natriuretic peptide): listed by CellTalkDB, ConnectomeDB2025, LIANA mouse consensus, NicheNet v1; inferred from the human pair; predicted; PMID 15911072, 39261724, 7901875
4. Psen1 (Presenilin-1): listed by NicheNet v1; predicted
5. Sema3a (Semaphorin-3A): listed by NicheNet v1; predicted
6. Vegfa (Vascular endothelial growth factor A, long form): listed by CellTalkDB; PMID 25519242

Receptor: Npr1
Protein name: Atrial natriuretic peptide receptor 1